MNXR201651: reaction in the MetaNetX namespace

Reaction: 3 Na(+) [side 1] + oxaloacetate [side 1] = 3 Na(+) [side 2] + oxaloacetate [side 2]
Mass and charge balanced. Transport between compartments.

The same reaction in each source database:
- Rhea 71959: oxaloacetate(out) + 3 Na(+)(out) = oxaloacetate(in) + 3 Na(+)(in)
